# rplJ regulon

Organism: Bacillus subtilis subsp. subtilis str. 168
Source: Abasy Atlas

Repressed targets (2):
- rplL (BSU01050), 50S ribosomal protein L7/L12: weak evidence
- rplJ (BSU01040), 50S ribosomal protein L10: weak evidence

Regulator gene: BSU01040, ribosomal protein L10 (BL5)
